Organism: Homo sapiens
EC: 3.6.3.44

## Function
Energy-dependent efflux pump responsible for decreased drug accumulation in multidrug-resistant cells

## Transport
Paracetamol sulfate [Cytoplasm] + Water [Cytoplasm] + Adenosine triphosphate [Cytoplasm] => Paracetamol sulfate [Extracellular Space] + Phosphate [Cytoplasm] + Adenosine diphosphate [Cytoplasm]; enzyme in Liver, Hepatocyte, Cell Membrane
Acetaminophen glucuronide [Liver, Cytoplasm] + Water [Liver, Cytoplasm] + Adenosine triphosphate [Liver, Cytoplasm] => Acetaminophen glucuronide [Extracellular Space] + Phosphate [Liver, Cytoplasm] + Adenosine diphosphate [Liver, Cytoplasm]; enzyme in Liver, Hepatocyte, Cell Membrane

Enzyme or complex: Multidrug resistance protein 1 (ABCB1, UniProt P08183)